Text mining of the figure suggests these Homo sapiens genes: NF2, MTOR, CDC42, RAC1, EIF4E, FOS, CCND1

Caption: In the cytoplasm, NF2 is known to disrupt the downstream signaling of Rac1 and Cdc42 at several points. In addition to directly inhibiting the Rac1/Cdc42 complex, NF2 can also inhibit activation of PAKs, and Ras. In either exchange, NF2 prevents the activation of JNK and c-Jun, and the assembly of the AP-1 transcription complex. A reciprocal interaction also occurs in this pathway whereby PAKs can inhibit the actions of NF2. Interestingly, NF2 has differential effects on mTORC1 and mTORC2. By inhibiting mTORC2, NF2 prevents the activation of Akt and its repression of FOXO and p27, known inhibitors of cell cycle progression. However, NF2 enhances the activation of mTORC1 and subsequent dissociation of transcription factors, 4E-BP1 and eIF4E. When freed, eIF4E, along with AP-1, can amplify the transcriptional activation of cyclin D1, demonstrating the overlapping nature of these separate pathways.
Paper: Neurofibromatosis Type 2 Protein, NF2: An uncoventional cell cycle regulator. Sarah Beltrami, et al. Anticancer Res. ;33(1):1-11. PMC3725758, F2
Pathway figure: Neurofibromatosis Type 2 Protein, NF2: An uncoventional cell cycle regulator
